Mechanism of DNA damage induced dispersal of the Golgi
GOLPH3 Links the Golgi, DNA Damage, and Cancer. Matthew D. Buschman, et al. Cancer Res. ;75(4):624-627. PMC4333064, Figure

Mechanism of DNA damage induced dispersal of the Golgi. In response to DNA damage, DNA-PK is activated and phosphorylates GOLPH3 on the T143 TQ motif. This phosphorylation results in increased GOLPH3 interaction with MYO18A and consequently an increased tensile force on the Golgi, leading to Golgi vesiculation, fragmentation, and dispersal. The DNA-PK/GOLPH3/MYO18A pathway is required for cell survival following DNA damage, and overexpression of GOLPH3 confers resistance to killing by DNA damaging agents.

Automatic matches of the figure's words to Homo sapiens gene names (unchecked): PRKDC, MYO18A, GOLPH3
